Cyth3: innate immunity interactions
Curated in InnateDB. Organism: Mus musculus.

- Egr2 interacts with Cyth3 (physical association; Cyth3 dna). chromatin immunoprecipitation assay, CD4-positive helper T cell, lymphoid tissue, PMID 23548837